Pathway figure: Metabolic interactions between folates and vitamins B12, B6, and B2
Paper: Control of prostate cancer associated with withdrawal of a supplement containing folic acid, L-methyltetrahydrofolate and vitamin B12: a case report. Glenn Tisman, et al. J Med Case Reports. 2011;5:413-413. PMC3199279, F2
Candidate Homo sapiens genes, from OCR of the figure and alias matching: MTHFR, DHFR, BHMT, GART

Caption: Metabolic interactions between folates and vitamins B12, B6, and B2. 677C → T thermolabile polymorphism with weakened interaction with B2 NAD cofactor disables MTHFR function by up to 70% in homozygotes. 15% of population is homozygous (2 inherited genes) 50% is heterozygous (one inherited gene). In the presence of this mutation (677C → T) when folate is plentiful this pathway provides adequate SAM for DNA methylation maintenance and shunts more 5,10 methylene THF to support DNA synthesis with less Uracil misincorporation into DNA with less 50% decreased incidence of colon cancer and acute lymphocytic leukaemia. However, in the presence of the mutation, if folate is low, then SAM DNA methylation may increase OR decrease and de novo DNA thymidine synthesis may decrease. There is disruption of normal intracellular methylated folate forms and all or some of these perturbations favour increased incidence of colon, breast, gastric, cervical and prostate cancer. Under most circumstances DNA synthesis through dTMP generation takes precedence over SAM DNA methlyation. Serine Hydroxymethyltransferase (SHMT) recently found to shift folate metabolism in the direction favoring de novo dTMP - DNA synthesis. B2 found to modulate (lessen) effects of MTHFR polymorphisms. Diet and all B vitamin levels modulate various folate pathways and therefore risks for malignancy!. Newly noted polymorphisms of DHFR (rs1677693 & rs1643659) have 30% decreased risk while MTR polymorphism (rs4659744) has 25% decreased risk of colon cancer only in the absence of FA supplements or FA supplemented diet. Changes in B vitamin concentrations and enzyme polymorphisms may produce unpredictable DNA methylation changes in part by varying DNA methyl transferase concentrations and SAM/SAH concentrations i.e. folate depletion may cause global DNA hypomethylation and specific CpG hypermethylations.
